# RAB7A
Type: protein
Organism: Homo sapiens
Identifier: P51149
Protein name: Ras-related protein Rab-7a

Curated causal relations that act on it:
- ATP6AP1 (V-type proton ATPase subunit S1) up-regulates the activity of RAB7A by binding.
  Evidence (PMID 22467241): We found that Ac45 colocalized with Rab7 in resorbing osteoclasts cultured on bone slices (Fig. 6A). In addition, a co-immunoprecipitation assay revealed that Ac45 directly interacted with Rab7  Therefore, Ac45's role in extracellular acidification, lysosomal trafficking, and cathepsin K exocytosis may be through the Rab7 pathway.
- PTEN (Phosphatidylinositol 3,4,5-trisphosphate 3-phosphatase and dual-specificity protein phosphatase PTEN) up-regulates the activity of RAB7A by dephosphorylation at Ser72 (AGQERFQsLGVAFYR), Tyr183 (QETEVELyNEFPEPI).
  Evidence (PMID 26869029; Homo sapiens): PTEN dephosphorylates Rab7 on two conserved residues S72 and Y183, which are necessary for GDP dissociation inhibitor (GDI)-dependent recruitment of Rab7 on to late endosomes and subsequent maturation.
- MON1-CCZ1 guanyl-nucleotide exchange factor complex, MON1A variant (complex: CCZ1, MON1A, RMC1) up-regulates the activity of RAB7A as a guanine nucleotide exchange factor.
  Evidence (PMID 33144569): We conclude that mammalian Mon1, Ccz1 and C18orf8 form a stable trimeric complex, the MCC complex, of which C18orf8 is a core component. The Mon1-Ccz1-C18orf8 complex is responsible for mammalian Rab7 activation. The trimeric Mon1-Ccz1-C18orf8 (MCC) complex therefore acts as an activating GEF for mammalian Rab7 and its role in late endosomal trafficking and LDL-cholesterol uptake can be specifically by-passed by a constitutively active Rab7 (Q67L) or by Rab7GAP depletion.
- MON1-CCZ1 guanyl-nucleotide exchange factor complex, MON1B variant (complex: MON1B, CCZ1, RMC1) up-regulates the activity of RAB7A as a guanine nucleotide exchange factor.
  Evidence (PMID 33144569): We conclude that mammalian Mon1, Ccz1 and C18orf8 form a stable trimeric complex, the MCC complex, of which C18orf8 is a core component. The Mon1-Ccz1-C18orf8 complex is responsible for mammalian Rab7 activation. The trimeric Mon1-Ccz1-C18orf8 (MCC) complex therefore acts as an activating GEF for mammalian Rab7 and its role in late endosomal trafficking and LDL-cholesterol uptake can be specifically by-passed by a constitutively active Rab7 (Q67L) or by Rab7GAP depletion.
- MON1-CCZ1B guanyl-nucleotide exchange factor complex, MON1A variant (complex: MON1A, RMC1, CCZ1B) up-regulates the activity of RAB7A as a guanine nucleotide exchange factor.
  Evidence (PMID 33144569): We conclude that mammalian Mon1, Ccz1 and C18orf8 form a stable trimeric complex, the MCC complex, of which C18orf8 is a core component. The Mon1-Ccz1-C18orf8 complex is responsible for mammalian Rab7 activation. The trimeric Mon1-Ccz1-C18orf8 (MCC) complex therefore acts as an activating GEF for mammalian Rab7 and its role in late endosomal trafficking and LDL-cholesterol uptake can be specifically by-passed by a constitutively active Rab7 (Q67L) or by Rab7GAP depletion.
- MON1-CCZ1B guanyl-nucleotide exchange factor complex, MON1B variant (complex: RMC1, CCZ1B, MON1B) up-regulates the activity of RAB7A as a guanine nucleotide exchange factor.
  Evidence (PMID 33144569): We conclude that mammalian Mon1, Ccz1 and C18orf8 form a stable trimeric complex, the MCC complex, of which C18orf8 is a core component. The Mon1-Ccz1-C18orf8 complex is responsible for mammalian Rab7 activation. The trimeric Mon1-Ccz1-C18orf8 (MCC) complex therefore acts as an activating GEF for mammalian Rab7 and its role in late endosomal trafficking and LDL-cholesterol uptake can be specifically by-passed by a constitutively active Rab7 (Q67L) or by Rab7GAP depletion.
- LRRK1 (Leucine-rich repeat serine/threonine-protein kinase 1) up-regulates the activity of RAB7A by phosphorylation at Ser72 (AGQERFQsLGVAFYR).
  Evidence (PMID 33459343; Homo sapiens): Overall, these data suggest that LRRK1 is able to phosphorylate endogenous Rab7A at Ser72.
- RAB5A (Ras-related protein Rab-5A) down-regulates the activity of RAB7A by binding.
  Evidence (PMID 30485418; Homo sapiens, HeLa cell): The absence of active Rab7 prolongs ALS2presence and Rab5 activation on macropinosomes, indicating that activeRab7 is necessary for Rab5 inactivation through ALS2 dissociation and playskey roles in the Rab switch on macropinosomes. Taken together, active Rab7is necessary for Rab5 down-regulation through ALS2dissociation, thereby acting as a central component inthe Rab5-to-Rab7 switch in macropinocytosis